Glycan: (GlcNAc)3 (Man)3
KEGG glycan G01689

[Properties]
Mass: 1114
Composition: (GlcNAc)3 (Man)3

[References]
Cipollo JF et al. The fine structure of Caenorhabditis elegans N-glycans. J Biol Chem 277:49143-57 (2002) PMID:12361949
